Regulon: Znr regulon
Species: Corynebacterium aurimucosum ATCC 700975
Database: RegPrecise 3
Biological process: Zinc homeostasis
Effector: Zinc ion, (Zn2+)
Regulator family: ArsR
Regulator locus tag: cauri_1800
Regulog: Znr - Corynebacteriaceae
Regulator type: Transcription factor
Regulation mode: repressor
Size: 2 genes in 1 operons
Method: comparative genomics reconstruction; positions are relative to the first gene's start codon

Regulated operons:
- znr-zur. Site: TTCAGCTATAGTGCCGAT at -67 (score 4.6). Genes: znr (cauri_1800): Zinc homeostasis transcriptional regulator Znr, ArsR family; zur (cauri_1801): Zinc homeostasis transcriptional regulator Zur, Fur family.
